Sphingolipid Metabolism in Homo sapiens
Subsystem of Bordbar2011_TissueSpecific-Myocyte_MetablicNetwork (BioModels MODEL1111070002), a genome-scale metabolic model of Homo sapiens. It holds 2 reactions and 3 genes.

1. 3-Dehydrosphinganine reductase (3DSPHR), EC 1.1.1.102
   3-Dehydrosphinganine + H+ + NADPH => NADP+ + Sphinganine  (cytoplasm)
   Genes: NM_002035.1

2. Ceramide cholinephosphotransferase, human myocyte (CERPT2_Hsa_Myc)
   0.001 ceramide, Human Myocyte + H+ + 0.001 phosphatidylcholine, human myocyte => 0.001 1,2-Diacylglycerol, human myocyte + 0.001 Sphingomyeline, human myocyte  (cytoplasm)
   Genes: NM_152621.4 or NM_147156.3